Regulon: GosR regulon
Organism: Bifidobacterium angulatum DSM 20098
Source: RegPrecise 3
Regulator type: Transcription factor
Size: 3 genes in 1 operons
Method: comparative genomics reconstruction; positions are relative to the first gene's start codon
Biological process: Galactooligosaccharide utilization; Galactan utilization
Effector: Galactobiose
Regulator family: LacI
Regulator locus tag: BIFANG_00155
Regulog: GosR - Bifidobacteriaceae

Regulated operons:
Operon bgaB-gosR-PF00248
  Site: GTGGTACAACTGTGTATCAT at 17 (score 5.9)
  bgaB (BIFANG_00156): Beta-galactosidase (EC 3.2.1.23), GH42 family
  gosR (BIFANG_00155): Predicted transcriptional regulator of galactan utilization, LacI family
  PF00248 (BIFANG_00154): Aldo/keto reductase
